TAS2R1 (taste receptor, type 2, member 1)
Signalling relations curated in SPIKE. Organism: Homo sapiens.

Member of: TASTE2 (family)